EC 1.14.99.38: cholesterol 25-hydroxylase (BRENDA)
Synonyms: CH25A, CH25H, cholesterol 25-hydroxylase, cholesterol 25-monooxygenase, cholesterol-25-hydroxylase, CYP1A2, CYP27A1, CYP2C9, CYP2D6, CYP3A, Cyp3a11, CYP3A4
KEGG pathways: Primary bile acid biosynthesis

Protein:
- Rattus norvegicus, Homo sapiens, Mus musculus, Canis lupus familiaris, Gallus gallus, Xenopus tropicalis, Sus scrofa [Lukyanenko 2001, Chen 2002, Lukyanenko 2002, Shibata 2006, Diczfalusy 2009, Bauman 2009, Holmes 2011, Diczfalusy 2013, Noebauer 2017, Wang 2017, Mukherjee 2017, Xiang 2015, Ke 2017]
- gene Ch25h; Mus musculus, Mus musculus BALB/cJ [Park 2010]
- patients with Alzheimers disease; Homo sapiens [Papassotiropoulos 2005]
- CH25H (F6T000); Equus caballus [Holmes 2011]
- CH25H (F7EC50); Macaca mulatta [Holmes 2011]
- CH25H (O95992); Homo sapiens [Russell 2000, Lund 1998, Holmes 2011]
- CH25H (Q0P599); Bos taurus [Holmes 2011]
- Ch25h (Q4QQV7); Rattus norvegicus [Holmes 2011]
- Ch25h (Q9Z0F5); Mus musculus [Russell 2000, Lund 1998, Holmes 2011, Liu 2013, Li 2017]
- Ch25h (Q9Z0F5) (gene Ch25h); Mus musculus [Honda 2011]
- CYP1A2 (P05177), CYP3A4 (P08684), CYP2D6 (P10635), CYP2C9 (P11712) (CYP1A2 (P05177): gene Ch25h; CYP3A4 (P08684): gene Ch25h; CYP2D6 (P10635): gene Ch25h; CYP2C9 (P11712): gene Ch25h); Homo sapiens [Honda 2011]
- CYP27A1 (Q02318) (activity of EC 1.14.99.15 and 1.14.99.38); Homo sapiens [Diczfalusy 2013]
- Cyp3a11 (Q64459); Mus musculus [Diczfalusy 2013]
- Q95992; Homo sapiens [Anggakusuma 2015, Chen 2014, Tsujioka 2015]

Natural substrates and products:
- 25-hydroxycholesterol is a secondary autoxidation product derived from 3beta-hydroxy-cholest-5-ene-25-hydroperoxide, a hydroperoxide identified in air-aged cholesterol. Thermal decomposition of 3beta-hydroxy-cholest-5-ene-25-hydroperoxide gives rise to 25-hydroxycholesterol; Rattus norvegicus, Sus scrofa, Homo sapiens, Mus musculus [Diczfalusy 2013]
- cholesterol + AH2 + O2 -> 25-hydroxycholesterol + A + H2O; Mus musculus, Homo sapiens, Gallus gallus, Canis lupus familiaris, Xenopus tropicalis, Macaca mulatta, Rattus norvegicus, Equus caballus, Bos taurus, Sus scrofa [Diczfalusy 2009, Bauman 2009, Holmes 2011, Diczfalusy 2013, Liu 2013, Honda 2011, Li 2017, Anggakusuma 2015, Noebauer 2017, Wang 2017, Mukherjee 2017, Xiang 2015, Ke 2017, Chen 2014, Tsujioka 2015]
- cholesterol + AH2 + O2 -> 25-hydroxycholesterol + A + H2O (cholesterol 25-hydroxylase has the capacity to play an important role in regulating lipid metabolism by synthesizing a corepressor that blocks sterol regulatory element binding protein processing and ultimately leads to inhibition of gene transcription); Mus musculus, Homo sapiens [Lund 1998]
- cholesterol + AH2 + O2 -> 25-hydroxycholesterol + A + H2O (genetic variability in the set of cholesterol metabolism genes: cholesterol 25-hydroxylase, cholesterol 24-hydroxylase and ATP-binding cassette transporter A1 does not influence the development of Alzheimers disease); Homo sapiens [Shibata 2006]
- cholesterol + AH2 + O2 -> 25-hydroxycholesterol + A + H2O (lower 25-hydroxylation enzyme activity by CYP1A2 compared to marker enzyme CYP3A4); Homo sapiens [Honda 2011]
- cholesterol + AH2 + O2 -> 25-hydroxycholesterol + A + H2O (lower 25-hydroxylation enzyme activity by CYP2C9 compared to marker enzyme CYP3A4); Homo sapiens [Honda 2011]
- cholesterol + AH2 + O2 -> 25-hydroxycholesterol + A + H2O (lower 25-hydroxylation enzyme activity by CYP2D6 compared to marker enzyme CYP3A4); Homo sapiens [Honda 2011]
- cholesterol + AH2 + O2 -> 25-hydroxycholesterol + A + H2O (production of 25-hydroxycholesterol by intact CYP3A4, most significant activity is 25-hydroxylation, which is higher than that of 4beta-hydroxylation, a marker activity of CYP3A4); Homo sapiens [Honda 2011]
- cholesterol + AH2 + O2 -> 25-hydroxycholesterol + A + H2O (testicular macrophagers play an important role in the differentiation of Leydig cells through the secretion of 25-hydroxycholesterol); Rattus norvegicus [Chen 2002]
- cholesterol + AH2 + O2 -> 25-hydroxycholesterol + A + H2O (the enzyme has the capacity to synthesize an active and potent regulator of the sterol response element binding protein pathway within the cell); Mus musculus, Homo sapiens [Russell 2000]
- cholesterol + AH2 + O2 -> 25-hydroxycholesterol + A + H2O (the reaction might be catalyzed by CYP3A4); Homo sapiens, Mus musculus [Diczfalusy 2013]

Substrates and products:
- cholesterol + AH2 + O2 -> 25-hydroxycholesterol + A + H2O; Rattus norvegicus, Mus musculus, Homo sapiens [Lukyanenko 2001, Lund 1998, Diczfalusy 2013, Honda 2011]
- cholesterol + AH2 + O2 -> 25-hydroxycholesterol + A + H2O (expression of 25-hydroxylase mRNA and production of 25-hydroxycholesterol by cultured testicular macrophages is significantly inhibited by testosterone at 0.01 mg/ml); Rattus norvegicus [Lukyanenko 2002]

Metals and ions:
- Fe (diiron cofactor); Mus musculus, Homo sapiens [Lund 1998]
- Fe (diiron-containing enzyme. The iron is present as Fe-O-Fe or Fe-OH-Fe and is coordinated with clusters of conserved histidine residues); Mus musculus, Homo sapiens [Russell 2000]
- Fe2+ (the enzyme contains a di-iron cofactor); Gallus gallus, Canis lupus familiaris, Mus musculus, Homo sapiens, Xenopus tropicalis, Macaca mulatta, Rattus norvegicus, Equus caballus, Bos taurus [Holmes 2011]

Activators (+):
- incubation with LPS derived from Escherichia coli or Salmonella enterica induces CH25H mRNA; Mus musculus [Bauman 2009]
- 25-hydroxycholesterol; Mus musculus [Bauman 2009]
- Kdo2-lipid A; Mus musculus [Bauman 2009]
- lipopolysaccharide; Mus musculus [Diczfalusy 2009]

Inhibitors (-):
- desmosterol (a potent inhibitor of CH25H); Mus musculus [Honda 2011]
- desmosterol (a potent inhibitor of CH25H; a potent inhibitor of CH25H; a potent inhibitor of CH25H); Homo sapiens [Honda 2011]
- troleandomycin (specific inhibitor of CYP3A); Homo sapiens, Mus musculus [Honda 2011]

Function:
- 25-hydroxycholesterol does not stimulate the sPLA2-IIA promoter in the mouse Schwann cell line MSC80; Mus musculus [Diczfalusy 2013]
- Ch25h expression is controlled primarily by type I IFN signaling, type1 IFN-mediated Ch25h expression is IFNR-dependent, overview; Mus musculus [Park 2010]
- the high concentrations of vitamin D3 metabolites required for upregulation of the cholesterol 25-hydroxylase gene makes it unlikely that these metabolites are important regulators of cholesterol 25-hydroxylase in vivo; Homo sapiens [Diczfalusy 2013]
- malfunction (decitabine-induced hypomethylation of the cholesterol 25-hydroxylase gene is responsible for cell death of myelodysplasia/leukemia cells); Homo sapiens [Tsujioka 2015]
- malfunction (loss of function of Ch25h leads to susceptibility to viral infections in vitro); Mus musculus [Liu 2013]
- malfunction (mice with a disruption in the cholesterol 25-hydroxylase gene regulate cholesterol metabolism normally. Ch25h-/- mice have higher levels of mRNAs coding for immunoglobulin A and immunoglobulin J. Disruption in the Cyp7b1 gene leads to significantly increased levels of 25-hydroxycholesterol in the circulation, and to significantly lower levels of IgA compared to wild-type mice); Mus musculus [Diczfalusy 2013]
- malfunction (patients with hereditary spastic paresis, a rare inherited disease with mutations in the CYP7B1 gene, have highly elevated levels of 25- and 27-hydroxycholesterol but normal levels of cholesterol and bile acids); Homo sapiens [Diczfalusy 2013]
- physiological function (adenovirus-mediated enzyme overexpression in mice improves glucose tolerance and insulin sensitivity and lowers the homeostatic model assessment for insulin resistance score); Mus musculus [Noebauer 2017]
- physiological function (cholesterol 25-hydroxylase acts as a host restriction factor on pseudorabies virus replication); Sus scrofa [Wang 2017]
- physiological function (cholesterol 25-hydroxylase inhibits porcine reproductive and respiratory syndrome virus replication); Sus scrofa [Ke 2017]
- physiological function (cholesterol 25-hydroxylase plays an essential role in cholesterol metabolism in the body by catalysing the formation of 25-hydroxycholesterol from cholesterol which acts to repress cholesterol biosynthesis); Gallus gallus, Canis lupus familiaris, Mus musculus, Homo sapiens, Xenopus tropicalis, Macaca mulatta, Rattus norvegicus, Equus caballus, Bos taurus [Holmes 2011]
- physiological function (cholesterol-25-hydroxylase acts as a broadly antiviral interferon-stimulated gene. CH25H converts cholesterol to a soluble antiviral factor, 25-hydroxycholesterol. 25-Hydroxycholesterol treatment in cultured cells broadly inhibits growth of enveloped viruses including VSV, HSV, HIV, and MHV68 and acutely pathogenic EBOV, RVFV, RSSEV, and Nipah viruses. The compound inhibits cell entry of viruses HIV and VSV, and inhibits viral protein-mediated cell-cell membrane fusion of virus NIV. 25-Hydroxycholesterol directly modifies membranes); Mus musculus [Liu 2013]
- physiological function (enzyme expression in human hepatoma cells restricts hepatitis C virus infection in a genotype-independent manner); Homo sapiens [Anggakusuma 2015]
- physiological function (formation of 25-hydroxycholesterol in liver mitochondria is dependent on CYP27A1, and the 25-hydroxycholesterol formed is subsequently sulfated by the insulin-regulated cytosolic sulfotransferase 2B1b. 25-Hydroxycholesterol decreases the level of cytoplasmic IkBa and increases the nuclear NFkB level, its sulfated form has the opposite effects); Rattus norvegicus [Diczfalusy 2013]
- physiological function (formation of 25-hydroxycholesterol in liver mitochondria is dependent on CYP27A1, and the 25-hydroxycholesterol formed is subsequently sulfated by the insulin-regulated cytosolic sulfotransferase 2B1b. 25-Hydroxycholesterol is, however, a weak activator of the liver X receptors. 25-Hydroxycholesterol is of great importance for maintaining cholesterol homeostasis. 25-Hydroxycholesterol induces the secretion of the proinflammatory cytokine IL-8); Homo sapiens [Diczfalusy 2013]
- physiological function (important role for 25-hydroxycholesterol in the immune system. High concentrations of 25-hydroxycholesterol induce apoptosis in a mouse oligodendrocyte cell line 158N in an liver X receptor-independent manner. Treatment of these cells with 25-hydroxycholesterol results in enhanced secreted phospholipase A2 activity); Mus musculus [Diczfalusy 2013]
- physiological function (the enzyme is a host restriction factor and part of the primary innate immune responses against hepatitis C virus infection. The enzyme inhibits hepatitis C virus infection by suppressing the maturation of sterol regulatory element-binding proteins, critical transcription factors for host lipid biosynthesis); Homo sapiens [Xiang 2015]
- physiological function (the enzyme restricts hepatitis C virus replication not only through its enzyme activity to produce 25-hydroxycholesterol but also by targeting the NS5A protein leading to the selective inhibition of NS5A dimer formation); Homo sapiens [Chen 2014]

Expression:
- enzyme expression is not induced by interferons in human cells and knockdown of STAT-1 has no effect on the induction of the enzyme; Homo sapiens [Xiang 2015]
- down-regulated (porcine reproductive and respiratory syndrome virus infection significantly downregulates the expression of the enzyme in cells); Sus scrofa [Ke 2017]
- down-regulated (the enzyme mRNA expression level is originally low in myelodysplasia/leukemia cell lines. Enzyme knockdown partially protects the cells from decitabine-induced cell death); Homo sapiens [Tsujioka 2015]
- up-regulated (activation of the innate immune system by TLR ligands induces 25-hydroxycholesterol production which results in suppression of IgA class switching in B cells); Mus musculus [Diczfalusy 2013]
- up-regulated (both IFN-alpha- and IFN-gamma induce the enzyme in bone marrow-derived macrophages); Mus musculus [Liu 2013]
- up-regulated (exposure to DNA methyltransferase inhibitors and decitabine enhances enzyme mRNA expression in myelodysplasia/leukemia cell lines); Homo sapiens [Tsujioka 2015]
- up-regulated (induction of CYP3A by pregnenolone-16 alpha-carbonitrile causes accumulation of 25-hydroxycholesterol in cell line AML12 derived from mouse liver, the induction is not suppressed by the addition of desmosterol. Although the transcription of Ch25h is also upregulated by addition of pregnenolone-16 alpha-carbonitrile, the protein level of CH25H is not elevated. Desmosterol does not affect the expression of cellular CYP3A protein, but CH25H protein level is obviously decreased by desmosterol treatment); Mus musculus [Honda 2011]
- up-regulated (induction of Ch25h is JAK- and STAT1-dependent, overview); Mus musculus [Park 2010]
- up-regulated (pseudorabies virus infection of porcine alveolar macrophages is attenuated by enzyme overexpression (24 h post infection)); Sus scrofa [Wang 2017]
- up-regulated (the enzyme expression in primary human hepatocytes is primarily and transiently induced by type I interferon. Infection with hepatitis C virus causes up-regulation of the enzyme in vivo); Homo sapiens [Anggakusuma 2015]
- up-regulated (the enzyme expression is induced by feeding a Western diet); Mus musculus [Mukherjee 2017]
- up-regulated (the enzyme is upregulated upon poly(I:C) treatment or hepatitis C virus infection in hepatocytes); Homo sapiens [Xiang 2015]
- up-regulated (vasoprotective stimuli such as pulsatile shear stress and statins increase the expression of the enzyme via Krueppel-like factor 4); Mus musculus [Li 2017]

Localisation:
- endoplasmic reticulum; Homo sapiens [Russell 2000]
- endoplasmic reticulum membrane (transmembrane enzyme, prediction of transmembrane structures for CH25H subunits, overview); Gallus gallus, Canis lupus familiaris, Mus musculus, Homo sapiens, Xenopus tropicalis, Macaca mulatta, Rattus norvegicus, Equus caballus, Bos taurus [Holmes 2011]
- Golgi apparatus; Homo sapiens [Russell 2000]
- membrane; Rattus norvegicus, Sus scrofa, Homo sapiens, Mus musculus [Diczfalusy 2013]
- membrane (polytopic membrane protein); Mus musculus, Homo sapiens [Lund 1998]
- microsome; Homo sapiens, Mus musculus [Diczfalusy 2013, Honda 2011]
- mitochondrion; Rattus norvegicus, Sus scrofa, Mus musculus [Diczfalusy 2013]

Source tissue:
- 25-hydroxycholesterol concentrations in normal human sera correlates positively with the levels of 4beta-hydroxycholesterol, but does not significantly correlate with the levels of 27-hydroxycholesterol or (24S)-hydroxycholesterol; Homo sapiens [Honda 2011]
- quantitative enzyme expression analysis in macrophages and dendritic cells, overview; Mus musculus [Park 2010]
- 3D4/21 cell; Sus scrofa [Wang 2017]
- alveolar macrophage; Homo sapiens, Sus scrofa [Diczfalusy 2013, Wang 2017, Ke 2017]
- AML-12 cell; Mus musculus [Honda 2011]
- bone marrow cell; Mus musculus [Park 2010]
- bone marrow-derived macrophage; Mus musculus [Liu 2013]
- brain; Mus musculus, Homo sapiens [Bauman 2009, Diczfalusy 2013]
- colon; Mus musculus [Bauman 2009]
- culture condition:CD34+ cell; Homo sapiens [Tsujioka 2015]
- dendritic cell; Mus musculus [Park 2010]
- duodenum; Mus musculus [Mukherjee 2017]
- endothelial cell; Mus musculus [Li 2017]
- enterocyte; Mus musculus [Mukherjee 2017]
- heart; Mus musculus, Homo sapiens [Russell 2000, Bauman 2009, Diczfalusy 2013]
- Hep-G2 cell; Homo sapiens [Diczfalusy 2013]
- hepatocyte; Rattus norvegicus, Homo sapiens [Diczfalusy 2013, Anggakusuma 2015]
- hepatoma cell; Homo sapiens [Anggakusuma 2015]
- HL-60 cell; Homo sapiens [Tsujioka 2015]
- Huh-7 cell; Homo sapiens [Xiang 2015]
- Huh-7.5.1 cell; Homo sapiens [Xiang 2015]
- jejunum; Mus musculus [Mukherjee 2017]
- kidney; Mus musculus, Homo sapiens [Russell 2000, Bauman 2009, Diczfalusy 2013]
- liver; Mus musculus, Gallus gallus, Canis lupus familiaris, Homo sapiens, Xenopus tropicalis, Macaca mulatta, Rattus norvegicus, Equus caballus, Bos taurus, Sus scrofa [Bauman 2009, Holmes 2011, Diczfalusy 2013, Honda 2011, Anggakusuma 2015, Noebauer 2017]
- liver (low expression of cholesterol 25-hydroxylase); Homo sapiens, Mus musculus [Diczfalusy 2013]
- lung; Mus musculus [Russell 2000, Bauman 2009, Park 2010]
- lung (patients with chronic obstructive pulmonary disease have increased expression of cholesterol 25-hydroxylase in the lung); Homo sapiens [Diczfalusy 2013]
- macrophage; Mus musculus [Diczfalusy 2009, Bauman 2009, Park 2010, Li 2017]
- macrophage (testicular); Rattus norvegicus [Lukyanenko 2001, Lukyanenko 2002]
- macrophage (testicular, 10-day-old animals have the highest steady-state levels of message); Rattus norvegicus [Chen 2002]
- MDS-92 cell; Homo sapiens [Tsujioka 2015]
- MDS-L cell; Homo sapiens [Tsujioka 2015]
- monocyte; Mus musculus [Li 2017]
- muscle; Mus musculus [Bauman 2009]
- PK-15CD163 cell; Sus scrofa [Ke 2017]
- pneumocyte; Homo sapiens [Diczfalusy 2013]
- RAW-264.7 cell; Mus musculus [Diczfalusy 2009]
- skin; Mus musculus [Bauman 2009]
- small intestine; Mus musculus [Bauman 2009]
- spleen; Mus musculus [Bauman 2009]
- THP-1 cell; Homo sapiens [Diczfalusy 2013]
- thymus; Mus musculus [Bauman 2009]

Variants:
- in cells overexpressing human recombinant CYP3A4, the activity of cholesterol 25-hydroxylation is higher than that of cholesterol 4beta-hydroxylation, a known marker activity of CYP3A4; Homo sapiens [Honda 2011]
- H242Q/H243Q (catalytically inactive); Sus scrofa [Wang 2017]
- H242Q/H243Q (inactive); Sus scrofa, Homo sapiens [Ke 2017, Chen 2014]

Subunits:
- x * 30426, sequence calculation; Canis lupus familiaris [Holmes 2011]
- x * 31326, sequence calculation; Bos taurus [Holmes 2011]
- x * 31405, sequence calculation; Xenopus tropicalis [Holmes 2011]
- x * 31464, sequence calculation; Equus caballus [Holmes 2011]
- x * 31700; Homo sapiens [Russell 2000]
- x * 31745, sequence calculation; Homo sapiens [Holmes 2011]
- x * 31850, sequence calculation; Macaca mulatta [Holmes 2011]
- x * 32456, sequence calculation; Gallus gallus [Holmes 2011]
- x * 34414, sequence calculation; Rattus norvegicus [Holmes 2011]
- x * 34672, sequence calculation; Mus musculus [Holmes 2011]
- x * 34700; Mus musculus [Russell 2000]
- x * 35000, SDS-PAGE; Homo sapiens [Chen 2014]

Molecular weight:
- 30426 Da (x * 30426, sequence calculation); Canis lupus familiaris [Holmes 2011]
- 31326 Da (x * 31326, sequence calculation); Bos taurus [Holmes 2011]
- 31405 Da (x * 31405, sequence calculation); Xenopus tropicalis [Holmes 2011]
- 31464 Da (x * 31464, sequence calculation); Equus caballus [Holmes 2011]
- 31700 Da (x * 31700); Homo sapiens [Russell 2000]
- 31745 Da (x * 31745, sequence calculation); Homo sapiens [Holmes 2011]
- 31850 Da (x * 31850, sequence calculation); Macaca mulatta [Holmes 2011]
- 32456 Da (x * 32456, sequence calculation); Gallus gallus [Holmes 2011]
- 33000 Da (determined by SDS-PAGE and Western Blot analysis); Mus musculus [Bauman 2009]
- 34414 Da (x * 34414, sequence calculation); Rattus norvegicus [Holmes 2011]
- 34672 Da (x * 34672, sequence calculation); Mus musculus [Holmes 2011]
- 34700 Da (x * 34700); Mus musculus [Russell 2000]

pI:
- 6.73 (sequence calculation); Equus caballus [Holmes 2011]
- 6.75 (sequence calculation); Macaca mulatta [Holmes 2011]
- 6.77 (sequence calculation); Homo sapiens [Holmes 2011]
- 6.88 (sequence calculation); Bos taurus [Holmes 2011]
- 7.07 (sequence calculation); Rattus norvegicus [Holmes 2011]
- 7.67 (sequence calculation); Mus musculus [Holmes 2011]
- 8.15 (sequence calculation); Gallus gallus [Holmes 2011]
- 8.61 (sequence calculation); Xenopus tropicalis [Holmes 2011]
- 8.88 (sequence calculation); Canis lupus familiaris [Holmes 2011]

Cloning:
- expressed in Huh-7.5.1 cells; Homo sapiens [Chen 2014]
- expressed in MARC-145 cells; Sus scrofa [Ke 2017]
- expression in COS cells, expression of cholesterol 25-hydroxylase in transfected cells reduces the biosynthesis of cholesterol from acetate and suppresses the cleavage of sterol regulatory element binding protein-1 and -2; Mus musculus, Homo sapiens [Lund 1998]
- gene CH25H, DNA and amino acid sequence deterination and analysis, sequence comparisons, gene structures and tandem locations for the human CH25H and LIPA, EC 3.1.1.13, genes on chromosome 10; Xenopus tropicalis [Holmes 2011]
- gene CH25H, overexpression in HEK-293T cells; Mus musculus [Liu 2013]
- gene Ch25h, quantitative real-time RT-PCR expression analysis; Mus musculus [Park 2010]
- intronless gene CH25H is located on chromosome 1, DNA and amino acid sequence deterination and analysis, sequence comparisons, gene structures and tandem locations for the human CH25H and LIPA, EC 3.1.1.13, genes on chromosome 10; Rattus norvegicus, Equus caballus [Holmes 2011]
- intronless gene CH25H is located on chromosome 10, DNA and amino acid sequence deterination and analysis, sequence comparisons, gene structures and tandem locations for the human CH25H and LIPA, EC 3.1.1.13, genes on chromosome 10; Homo sapiens [Holmes 2011]
- intronless gene CH25H is located on chromosome 19, DNA and amino acid sequence deterination and analysis, sequence comparisons, gene structures and tandem locations for the human CH25H and LIPA, EC 3.1.1.13, genes on chromosome 10; Mus musculus [Holmes 2011]
- intronless gene CH25H is located on chromosome 26, DNA and amino acid sequence deterination and analysis, sequence comparisons, gene structures and tandem locations for the human CH25H and LIPA, EC 3.1.1.13, genes on chromosome 10; Canis lupus familiaris, Bos taurus [Holmes 2011]
- intronless gene CH25H is located on chromosome 6, DNA and amino acid sequence deterination and analysis, sequence comparisons, gene structures and tandem locations for the human CH25H and LIPA, EC 3.1.1.13, genes on chromosome 10; Gallus gallus [Holmes 2011]
- intronless gene CH25H is located on chromosome 9, DNA and amino acid sequence deterination and analysis, sequence comparisons, gene structures and tandem locations for the human CH25H and LIPA, EC 3.1.1.13, genes on chromosome 10; Macaca mulatta [Holmes 2011]
- recombinant expression in insect cell microsomes via baculovirus transfection; Homo sapiens [Honda 2011]
- the gene encoding the enzyme is located on chromosome 10; Homo sapiens [Diczfalusy 2013]

Application:
- medicine (genetic variability in the set of cholesterol metabolism genes: cholesterol 25-hydroxylase, cholesterol 24-hydroxylase and ATP-binding cassette transporter A1 does not influence the development of Alzheimers disease); Homo sapiens [Shibata 2006]
- medicine (patients with Alzheimers disease show high expression of cholesterol 25-hydroxylase gene in specifically vulnerable brain regions. The common enzyme haplotype CH25Hchi4 is a putative susceptibility factor for sporadic Alzheimers disease); Homo sapiens [Papassotiropoulos 2005]

Names used:
- CH25A; Mus musculus [Bauman 2009]
- CH25H; Mus musculus, Gallus gallus, Canis lupus familiaris, Homo sapiens, Xenopus tropicalis, Macaca mulatta, Rattus norvegicus, Equus caballus, Bos taurus, Sus scrofa [Park 2010, Holmes 2011, Liu 2013, Honda 2011, Li 2017, Anggakusuma 2015, Noebauer 2017, Wang 2017, Mukherjee 2017, Xiang 2015, Ke 2017, Chen 2014, Tsujioka 2015]
- cholesterol 25-hydroxylase; Mus musculus, Homo sapiens [Lund 1998, Diczfalusy 2009, Bauman 2009]
- cholesterol 25-monooxygenase; Gallus gallus, Canis lupus familiaris, Mus musculus, Homo sapiens, Xenopus tropicalis, Macaca mulatta, Rattus norvegicus, Equus caballus, Bos taurus [Holmes 2011]
- cholesterol-25-hydroxylase; Mus musculus, Homo sapiens [Liu 2013, Li 2017, Anggakusuma 2015, Chen 2014]
- CYP1A2; Homo sapiens [Honda 2011]
- CYP27A1 (EC 1.14.13.15); Homo sapiens [Diczfalusy 2013]
- CYP2C9; Homo sapiens [Honda 2011]
- CYP2D6; Homo sapiens [Honda 2011]
- CYP3A; Mus musculus [Honda 2011]
- Cyp3a11; Mus musculus [Diczfalusy 2013]
- CYP3A4; Homo sapiens [Honda 2011]

References:
[Russell 2000] Russell, D.W. Oxysterol biosynthetic enzymes (2000), Biochim. Biophys. Acta, 1529, 126-135.
[Lukyanenko 2001] Lukyanenko, Y.O.; Chen, J.J.; Hutson, J.C. Production of 25-hydroxycholesterol by testicular macrophages and its effects on Leydig cells (2001), Biol. Reprod., 64, 790-796.
[Chen 2002] Chen, J.J.; Lukyanenko, Y.; Hutson, J.C. 25-hydroxycholesterol is produced by testicular macrophages during the early postnatal period and influences differentiation of Leydig cells in vitro (2002), Biol. Reprod., 66, 1336-1341.
[Lukyanenko 2002] Lukyanenko, Y.; Chen, J.J.; Hutson, J.C. Testosterone regulates 25-hydroxycholesterol production in testicular macrophages (2002), Biol. Reprod., 67, 1435-1438.
[Lund 1998] Lund, E.G.; Kerr, T.A.; Sakai, J.; Li, W.P.; Russell, D.W. cDNA cloning of mouse and human cholesterol 25-hydroxylases, polytopic membrane proteins that synthesize a potent oxysterol regulator of lipid metabolism (1998), J. Biol. Chem., 273, 34316-34327.
[Shibata 2006] Shibata, N.; Kawarai, T.; Lee, J.H.; Lee, H.S.; Shibata, E.; Sato, C.; Liang, Y.; Duara, R.; Mayeux, R.P.; St George-Hyslop, P.H.; Rogaeva, E. Association studies of cholesterol metabolism genes (CH25H, ABCA1 and CH24H) in Alzheimer's disease (2006), Neurosci. Lett., 391, 142-146.
[Papassotiropoulos 2005] Papassotiropoulos, A.; Lambert, J.C.; Wavrant-De Vrieze, F.; Wollmer, M.A.; von der Kammer, H.; Streffer, J.R.; Maddalena, A.; Huynh, K.D.; Wolleb, S.; Lutjohann, D.; Schneider, B.; Thal, D.R.; Grimaldi, L.M.; Tsolaki, M.; Kapaki, E.; Ravid, R.; Konietzko, U.; Hegi, T.; Pasch, T.; Jung, H.; Braak, H. Cholesterol 25-hydroxylase on chromosome 10q is a susceptibility gene for sporadic Alzheimers disease (2005), Neurodegener. Dis., 2, 233-241.
[Diczfalusy 2009] Diczfalusy, U.; Olofsson, K.; Carlsson, A.; Gong, M.; Golenbock, D.; Rooyackers, O.; Fläring, U.; Björkbacka, H. Marked upregulation of cholesterol 25-hydroxylase expression by lipopolysaccharide (2009), J. Lipid Res., 50, 2258-2264.
[Bauman 2009] Bauman, D.R.; Bitmansour, A.D.; McDonald, J.G.; Thompson, B.M.; Liang, G.; Russell, D.W. 25-Hydroxycholesterol secreted by macrophages in response to Toll-like receptor activation suppresses immunoglobulin A production (2009), Proc. Natl. Acad. Sci. USA, 106, 16764-16769.
[Park 2010] Park, K.; Scott, A.L. Cholesterol 25-hydroxylase production by dendritic cells and macrophages is regulated by type I interferons (2010), J. Leukoc. Biol., 88, 1081-1087.
[Holmes 2011] Holmes, R.S.; Vandeberg, J.L.; Cox, L.A. Genomics and proteomics of vertebrate cholesterol ester lipase (LIPA) and cholesterol 25-hydroxylase (CH25H) (2011), 3 Biotech, 1, 99-109.
[Diczfalusy 2013] Diczfalusy, U. On the formation and possible biological role of 25-hydroxycholesterol (2013), Biochimie, 95, 455-460.
[Liu 2013] Liu, S.Y.; Aliyari, R.; Chikere, K.; Li, G.; Marsden, M.D.; Smith, J.K.; Pernet, O.; Guo, H.; Nusbaum, R.; Zack, J.A.; Freiberg, A.N.; Su, L.; Lee, B.; Cheng, G. Interferon-inducible cholesterol-25-hydroxylase broadly inhibits viral entry by production of 25-hydroxycholesterol (2013), Immunity, 38, 92-105.
[Honda 2011] Honda, A.; Miyazaki, T.; Ikegami, T.; Iwamoto, J.; Maeda, T.; Hirayama, T.; Saito, Y.; Teramoto, T.; Matsuzaki, Y. Cholesterol 25-hydroxylation activity of CYP3A (2011), J. Lipid Res., 52, 1509-1516.
[Li 2017] Li, Z.; Martin, M.; Zhang, J.; Huang, H.Y.; Bai, L.; Zhang, J.; Kang, J.; He, M.; Li, J.; Maurya, M.R.; Gupta, S.; Zhou, G.; Sangwung, P.; Xu, Y.J.; Lei, T.; Huang, H.D.; Jain, M.; Jain, M.K.; Subramaniam, S.; Shyy, J.Y. Krueppel-like factor 4 regulation of cholesterol-25-hydroxylase and liver X receptor mitigates atherosclerosis susceptibility (2017), Circulation, 136, 1315-1330 .
[Anggakusuma 2015] Anggakusuma, G.; Romero-Brey, I.; Berger, C.; Colpitts, C.C.; Boldanova, T.; Engelmann, M.; Todt, D.; Perin, P.M.; Behrendt, P.; Vondran, F.W.; Xu, S.; Goffinet, C.; Schang, L.M.; Heim, M.H.; Bartenschlager, R.; Pietschmann, T.; Steinmann, E. Interferon-inducible cholesterol-25-hydroxylase restricts hepatitis C virus replication through blockage of membranous web formation (2015), Hepatology, 62, 702-714 .
[Noebauer 2017] Noebauer, B.; Jais, A.; Todoric, J.; Gossens, K.; Sutterluety-Fall, H.; Einwallner, E. Hepatic cholesterol-25-hydroxylase overexpression improves systemic insulin sensitivity in mice (2017), J. Diabetes Res., 2017, 4108768 .
[Wang 2017] Wang, J.; Zeng, L.; Zhang, L.; Guo, Z.Z.; Lu, S.F.; Ming, S.L.; Li, G.L.; Wan, B.; Tian, K.G.; Yang, G.Y.; Chu, B.B. Cholesterol 25-hydroxylase acts as a host restriction factor on pseudorabies virus replication (2017), J. Gen. Virol., 98, 1467-1476 .
[Mukherjee 2017] Mukherjee, P.; Hough, G.; Chattopadhyay, A.; Navab, M.; Fogelman, H.R.; Meriwether, D.; Williams, K.; Bensinger, S.; Moller, T.; Faull, K.F.; Lusis, A.J.; Iruela-Arispe, M.L.; Bostrom, K.I.; Tontonoz, P.; Reddy, S.T.; Fogelman, A.M. Transgenic tomatoes expressing the 6F peptide and ezetimibe prevent diet-induced increases of IFN-beta and cholesterol 25-hydroxylase in jejunum (2017), J. Lipid Res., 58, 1636-1647 .
[Xiang 2015] Xiang, Y.; Tang, J.J.; Tao, W.; Cao, X.; Song, B.L.; Zhong, J. Identification of cholesterol 25-hydroxylase as a novel host restriction factor and a part of the primary innate immune responses against hepatitis C virus infection (2015), J. Virol., 89, 6805-6816 .
[Ke 2017] Ke, W.; Fang, L.; Jing, H.; Tao, R.; Wang, T.; Li, Y.; Long, S.; Wang, D.; Xiao, S. Cholesterol 25-hydroxylase inhibits porcine reproductive and respiratory syndrome virus replication through enzyme activity-dependent and -independent mechanisms (2017), J. Virol., 91, e00827-17 .
[Chen 2014] Chen, Y.; Wang, S.; Yi, Z.; Tian, H.; Aliyari, R.; Li, Y.; Chen, G.; Liu, P.; Zhong, J.; Chen, X.; Du, P.; Su, L.; Qin, F.X.; Deng, H.; Cheng, G. Interferon-inducible cholesterol-25-hydroxylase inhibits hepatitis C virus replication via distinct mechanisms (2014), Sci. Rep., 4, 7242 .
[Tsujioka 2015] Tsujioka, T.; Yokoi, A.; Itano, Y.; Takahashi, K.; Ouchida, M.; Okamoto, S.; Kondo, T.; Suemori, S.; Tohyama, Y.; Tohyama, K. Five-aza-2-deoxycytidine-induced hypomethylation of cholesterol 25-hydroxylase gene is responsible for cell death of myelodysplasia/leukemia cells (2015), Sci. Rep., 5, 16709 .